motI to fni operon
Bacillus subtilis 168, SubtiWiki

Genes in order:
1. motI (BSU_22910): c-di-GMP receptor protein
2. ypfB (BSU_22900): unknown
3. cmk (BSU_22890): cytidylate kinase (CMP, dCMP)
4. ypfD
5. fni (BSU_22870): isopentenyl diphosphate isomerase
